Scheme for FCL
Ficus carica L. Attenuates Denervated Skeletal Muscle Atrophy via PPARα/NF-κB Pathway. Junxi Dai, et al. Front Physiol. 2020;11:580223. PMC7744683, FIGURE 7

A scheme for FCL. extract attenuating denervated muscle atrophy by inhibiting the inflammation response through PPARα/NF-κB signaling pathways.

Automatic matches of the figure's words to Homo sapiens gene names (unchecked): NFKBIA, PPARA, NFKB1, NFKB2, REL, RELA, RELB, IL1B, IL6
